A drug group

This drug group is Fominoben.
KEGG drug group DG02010

Members
D07988  Fominoben (INN)
D01483  Fominoben hydrochloride (JAN)
